A lipid-related gene of Rattus norvegicus (LIPID MAPS Proteome Database).

EC Number: 2.3.1.9
Catalytic Activity: 2 acetyl-CoA = CoA + acetoacetyl-CoA
Similarity: Belongs to the thiolase family
Subcellular Location: Cytoplasm .
Subunit: Homotetramer
KEGG pathways: Butanoate metabolism; C5 isoprenoid biosynthesis, mevalonate pathway; Carbon metabolism; Fat digestion and absorption; Fatty acid degradation; Fatty acid metabolism; Glyoxylate and dicarboxylate metabolism; Lysine degradation; Metabolic pathways; Propanoate metabolism; Pyruvate metabolism; Synthesis and degradation of ketone bodies; Terpenoid backbone biosynthesis; Tryptophan metabolism; Valine, leucine and isoleucine degradation
GO function: acetyl-CoA C-acetyltransferase activity (IDA)
GO process: brain development (IEP); cellular response to fatty acid (IEP); cellular response to nutrient (IEP); ketone body catabolic process (IEP); liver development (IEP)
GO component: cytosol (IDA)
Domains: Thiolase; Thiolase, C-terminal; Thiolase, N-terminal; Thiolase, active site; Thiolase, conserved site; Thiolase-like; Thiolase-like, subgroup

The entry described above is Acat2, acetyl-CoA acetyltransferase 2 (Rattus norvegicus).